Caption: Compound-target network. The network was constructed by linking active compounds (marked by compound ID) from different herbs and their predicted targets.
Paper: Zhile Capsule Exerts Antidepressant-Like Effects through Upregulation of the BDNF Signaling Pathway and Neuroprotection. Jiawei Wu, et al. Int J Mol Sci. 2019 Jan;20(1):195. PMC6337550, Figure 4
Pathway figure: Compound-target network
